iYL1228: Methionine Metabolism
Organism: Klebsiella pneumoniae subsp. pneumoniae MGH 78578
21 reactions and 20 genes.

- L-Homoserine + Succinyl-CoA → CoA + O-Succinyl-L-homoserine in the cytosol. Homoserine O-succinyltransferase (EC 2.3.1.46), encoded by metA.
- L-Cysteine + O-Succinyl-L-homoserine → L-Cystathionine + H+ + Succinate in the cytosol. O-succinylhomoserine lyase (L-cysteine) (EC 2.5.1.48), encoded by metB.
- L-Cystathionine + H2O → 2-Oxobutanoate + L-Cysteine + Ammonium in the cytosol. Cystathionine g lyase (EC 4.4.1.1), encoded by metB.
- L-Cystathionine + H2O → L-Homocysteine + Ammonium + Pyruvate in the cytosol. Cystathionine b-lyase (EC 4.4.1.8), encoded by malY or metC.
- S-Adenosyl-L-homocysteine + H2O ⇌ Adenosine + L-Homocysteine in the cytosol. Adenosylhomocysteinase (EC 3.3.1.1), encoded by KPN_02462.
- S-Adenosyl-L-methionine + L-Homocysteine → S-Adenosyl-L-homocysteine + H+ + L-Methionine in the cytosol. Homocysteine S-methyltransferase (EC 2.1.1.10), encoded by mmuM.
- S-Adenosyl-L-homocysteine + H2O → Adenine + S-Ribosyl-L-homocysteine in the cytosol. S-adenosylhomocysteine nucleosidase (EC 3.2.2.9), encoded by dgt.
- S-Ribosyl-L-homocysteine → 4,5-dihydroxy-2,3-pentanedione + L-Homocysteine in the cytosol. S-ribosylhomocysteine cleavage enzyme (EC 4.4.1.21), encoded by ygaG.
- L-Homocysteine + S-Methyl-L-methionine → H+ + 2 L-Methionine in the cytosol. Homocysteine Methyltransferase (EC 2.1.1.10), encoded by mmuM.
- ATP C10H12N5O13P3 + H2O + L-Methionine → S-Adenosyl-L-methionine + Phosphate + Diphosphate in the cytosol. Methionine adenosyltransferase (EC 2.5.1.6), encoded by metK.
- 5-Methyltetrahydrofolate + L-Homocysteine → H+ + L-Methionine + 5,6,7,8-Tetrahydrofolate in the cytosol. Methionine synthase (EC 2.1.1.13), encoded by metE or metH.
- L-Methionine Sulfoxide + Reduced thioredoxin → H2O + L-Methionine + Oxidized thioredoxin in the cytosol. L-methionine-S-oxide reductase (EC 1.8.4.14, 1.8.4.13), encoded by (msrA and trxA) or (msrA and trxC).
- L-methionine-R-sulfoxide + Reduced thioredoxin → H2O + L-Methionine + Oxidized thioredoxin in the cytosol. L-methionine-R-sulfoxide reductase (EC 1.8.4.14), encoded by (yeaA and trxC) or (yeaA and trxA).
- 5-Methylthio-D-ribose + ATP C10H12N5O13P3 → 5-Methylthio-5-deoxy-D-ribose 1-phosphate + ADP C10H12N5O10P2 + H+ in the cytosol. 5-methylthioribose kinase (EC 2.7.1.100), encoded by KPN_00626.
- 5-Methylthio-5-deoxy-D-ribose 1-phosphate ⇌ 5-Methylthio-5-deoxy-D-ribulose 1-phosphate in the cytosol. 5-methylthioribose-1-phosphate isomerase (EC 5.3.1.23), encoded by KPN_00627.
- 5-Methylthio-5-deoxy-D-ribulose 1-phosphate → 2,3-diketo-5-methylthio-1-phosphopentane + H2O in the cytosol. 5-Methylthio-5-deoxy-D-ribulose 1-phosphate dehydratase (EC 4.2.1.109), no gene assigned.
- 2,3-diketo-5-methylthio-1-phosphopentane → 2-Hydroxy-3-keto-5-methylthiopentenyl-1-phosphate in the cytosol. 2;3-diketo-5-methylthiopentyl-1-phosphate enolase (EC 5.3.2.5, 3.1.3.77), no gene assigned.
- H2O + 2-Hydroxy-3-keto-5-methylthiopentenyl-1-phosphate → 1,2-Dihydroxy-5-(methylthio)pent-1-en-3-one + Phosphate in the cytosol. 2-hydroxy-3-keto-5-methylthiopentenyl-1-phosphate phosphatase (EC 3.1.3.87, 3.1.3.77), no gene assigned.
- 1,2-Dihydroxy-5-(methylthio)pent-1-en-3-one + O2 → 4-Methylthio-2-oxobutanoate + Formate + H+ in the cytosol. Acireductone dioxygenase (EC 1.13.11.54), no gene assigned.
- 4-Methylthio-2-oxobutanoate + L-Glutamate → 2-Oxoglutarate + H+ + L-Methionine in the cytosol. Methionine transaminase (EC 2.6.1.57, 2.6.1.5), encoded by KPN_01365 or tyrB.
- 1,2-Dihydroxy-5-(methylthio)pent-1-en-3-one + O2 → Carbon monoxide + Formate + H+ + 3-methylthiopropionate in the cytosol. Acireductone dioxygenase (EC 1.13.11.53), encoded by KPN_00643.

Genes: KPN_02462, dgt, metB, malY, metC, KPN_01365, tyrB, KPN_00643, mmuM, metA, metK, metE, metH, msrA, trxA, trxC, yeaA, KPN_00627, KPN_00626, ygaG